SynGO synapse annotation of Dpp6
GO-CAM causal activity model. Organism: Mus musculus.
Rationale: Figure S1A-B: Primary hippocampal neurons stained with anti-DPP6 antibody show localisation in the dendritic spines. Majority of the anti-DPP6 puncta colocalises with postsynaptic density marker PSD95. Figure S1C: The lack of anti-DPP6 staining in DPP6 KO neurons is indicative of the antibody's specificity. The term "synapse" was chosen as the annotated microscopic data doesn't have sufficient resolution for a specific term.. Experimental description: Primary hippocampal neuron cultures from E18-19 WT mice were prepared as described in PMID:17582333.
Gene products: Dpp6

Annotated activities:
1. activity of Dpp6 [PMID 23912628]
   occurs in: synapse (part of hippocampal formation) [PMID 23912628]